ferrichrome biosynthetic gene cluster from Aspergillus oryzae (MIBiG BGC0000900)

Organism: Aspergillus oryzae (NCBI taxon 5062)
Biosynthetic class: other
Locus: BD306272.1
Annotation: completeness unknown, quality questionable.

Compounds
- ferrichrome: C26H43N9O12, 673.3031 Da; SMILES CC(=O)N(CCC[C@H]1C(=O)NCC(=O)NCC(=O)NCC(=O)N[C@H](C(=O)N[C@H](C(=O)N1)CCCN(C(=O)C)O)CCCN(C=O)O)O; bioactivity: siderophore; database ids pubchem:90658043, pubchem:644246

Genes, in cluster order
- ctg1_orf000000 (1825 aa, + strand). predicted role: biosynthetic; domain order AMP-binding - PCP - Condensation_DCL - PCP - Condensation_DCL
- ctg1_orforf00001 (3 aa, - strand)

References: patent JP2003125779A